Coenzyme F420 biosynthesis in Methanothrix thermoacetophila (strain DSM 6194 / JCM 14653 / NBRC 101360 / PT) (Methanosaeta thermophila)

Class: Cofactor biosynthesis

Member: 2-phospho-L-lactate guanylyltransferase, gene cofC (Mthe_0159), UniProt A0B5I5, EC 2.7.7.68
  (2S)-2-phospholactate + GTP + H(+) = (2S)-lactyl-2-diphospho-5'-guanosine + diphosphate [RHEA:63424]
  Function: Guanylyltransferase that catalyzes the activation of (2S)-2-phospholactate (2-PL) as (2S)-lactyl-2-diphospho-5'-guanosine, via the condensation of 2-PL with GTP. It is involved in the biosynthesis of coenzyme F420, a hydride carrier cofactor.
  Evidence for the pathway: by sequence model
